MNXR183546: reaction in the MetaNetX namespace

Reaction: Reduced flavin (MNXM728242) + O2 (MNXM735438) + N-hydroxy-L-tetrahomomethionine (MNXM736767) = Flavin (MNXM729101) + N,N-dihydroxy-L-tetrahomomethionine (MNXM736687) + H2O (WATER)
Not balanced or not checked.
Compounds:
- Reduced flavin (MNXM728242; seedM:cpd21035), C12H11N4O2*, charge 0, SMILES [*]N1C2=CC(C)=C(C)C=C2NC2C(=O)NC(=O)N=C21
- O2 (MNXM735438; chebi:15379), O2, charge 0, SMILES O=O
- N-hydroxy-L-tetrahomomethionine (MNXM736767; chebi:134668), C9H18NO3S, charge -1, SMILES CSCCCCCC[C@H](NO)C(=O)[O-]
- Flavin (MNXM729101; seedM:cpd11630), C12H9N4O2*, charge 0, SMILES [*]N1C2=CC(C)=C(C)C=C2N=C2C(=O)NC(=O)N=C21
- N,N-dihydroxy-L-tetrahomomethionine (MNXM736687; chebi:134669), C9H18NO4S, charge -1, SMILES CSCCCCCC[C@@H](C(=O)[O-])N(O)O
- H2O (WATER; mnx:WATER), H2O, charge 0, SMILES [H]O[H]

The same reaction in each source database:
- ModelSEED rxn40565: O2 + Reduced flavin + N-hydroxy-tetrahomomethionine = H2O + H+ + Flavin + N, N-dihydroxy-tetrahomomethionine
